EC 3.4.23.5: cathepsin D (BRENDA) (part 2 of 7)
Reaction: Specificity similar to, but narrower than, that of pepsin A. Does not cleave the Gln4-His bond in B chain of insulin

Pohl, J.; Bures, L.; Slavik, K. Isolation and characterization of cathepsin D from human gasttric mucosa (1981), Collect. Czech. Chem. Commun., 46, 3302-3313.
Organisms: Homo sapiens
Substrates and products: Glu-Glu-His-Phe-Phe-Ala-Ala + H2O -> ?; Glu-Glu-His-Phe-Phe-Ala-Leu-methyl ester + H2O -> ?
Inhibitors (-): Diazoacetyl-DL-norleucine methyl ester; Diazoacetylglycine ethyl ester; inhibitor isolated from potatoes
KM: 1.1 mM for Glu-Glu-His-Phe-Phe-Ala-Leu-methyl ester; 1.6 mM for Glu-Glu-His-Phe-Phe-Ala-Ala
kcat: 0.4 s-1 for Glu-Glu-His-Phe-Phe-Ala-Ala; 2.1 s-1 for Glu-Glu-His-Phe-Phe-Ala-Leu-methyl ester
Source tissue: gastric mucosa
Post-translational modification: side-chain modification (glycoprotein)
Subunits: dimer (1 * 18000 + 1 * 33000, SDS-PAGE)
Molecular weight: 18000 Da (1 * 18000 + 1 * 33000, SDS-PAGE); 33000 Da (1 * 18000 + 1 * 33000, SDS-PAGE); 49000 Da (gel filtration)
pH optimum: 3.2-3.6 (hemoglobin)

Yamamoto, K.; Katsuda, N.; Himeno, M.; Kato, K. Cathepsin D of rat spleen. Affinity purification and properties of two types of cathepsin D (1979), Eur. J. Biochem., 95, 459-467.
Organisms: Rattus norvegicus
Substrates and products: Albumin + H2O -> ? (bovine serum albumin); Albumin + H2O -> ? (human serum albumin); Hemoglobin + H2O -> ?
Metals and ions: Zn2+ (slight activation of cathepsin D-II)
Inhibitors (-): Fe3+; Pb2+ (cathepsin D-II inhibited, cathepsin D-I hardly affected); PCMB
Source tissue: spleen
Post-translational modification: side-chain modification (cathepsin D-I: neutral sugar content 6%, contains mannose, glucose, galactose, fucose and glucosamine in a ratio of 8:2:1:1:5)
Subunits: monomer (1 * 44000, SDS-PAGE)
Molecular weight: 44000 Da (gel filtration)
Temperature optimum: 45 °C (cathepsin D-II); 55 °C (cathepsin D-I)
pH stability: 3.8 (10 min, 60°C, loss of a large portion of activity of enzyme form cathepsin D-I and cathepsin D-II); 7 (10 min, 60°C, loss of a large portion of activity of enzyme form cathepsin D-I and cathepsin D-II); 7 (37°C, 90 min, 40% loss of activity)
Thermal stability: 37 °C (pH 7.0, 90 min, 40% loss of activity); 60 °C (10 min, pH 3.8 or pH 7.0, loss of a large portion of activity of enzyme form cathepsin D-I and cathepsin D-II)
Purification: affinity purification, 2 enzyme forms, the major form is termed cathepsin D-1, the minor form is termed cathepsin D-II

Barrett, A.J. Purification of isoenzymes from human and chicken liver (1970), Biochem. J., 117, 601-607.
Organisms: Gallus gallus, Homo sapiens
Source tissue: liver [Homo sapiens]
Molecular weight: 45000 Da (gel filtration) [Gallus gallus, Homo sapiens]
pH optimum: 3 (hemoglobin) [Gallus gallus]; 3.5 [Gallus gallus]; 3.5 (hemoglobin) [Homo sapiens]
Purification: 3 major forms of enzyme: alpha, beta, gamma [Homo sapiens]

Nakamura, K.; Yonezawa, S.; Yoshizaki, N. Vitellogenesis-related ovary cathepsin D from Xenopus laevis: purification and properties in comparison with liver cathepsin D (1996), Comp. Biochem. Physiol. B, 113, 835-840.
Organisms: Xenopus laevis
Substrates and products: Hemoglobin + H2O -> ?; vitellogenin + H2O -> lipovitellin 1 + lipovitellin 2
Inhibitors (-): pepstatin (pepstatin A)
Source tissue: ovary
Subunits: x * 43000, SDS-PAGE
Molecular weight: 43000 Da (x * 43000, SDS-PAGE)

Blanco-Labra, A.; Martinez-Gallardo, N.A.; Sandoval-Cardoso, L.; Delano-Frier, J. Purification and characterization of a digestive cathepsin D proteinase isolated from Tribolium castaneum larvae (Herbst) (1996), Insect Biochem. Mol. Biol., 26, 95-100.
Organisms: Tribolium castaneum
Substrates and products: Albumin + H2O -> ? (no activity with bovine serum albumin); Hemoglobin + H2O -> ?
Inhibitors (-): Monoiodoacetic acid; pepstatin (pepstatin A)
Source tissue: larva
Post-translational modification: no modification (enzyme contains no carbohydrate)
Subunits: x * 22000, SDS-PAGE
Molecular weight: 22000 Da (x * 22000, SDS-PAGE)
pH optimum: 3
pH range: 2-3.5 (about 65% of maximal activity at pH 2.0 and at pH 3.5)
Thermal stability: 4 °C (72 h, complete loss of activity); 55 °C (15 min, more than 50% loss of activity)
Storage: -80°C, stable; 4°C, complete loss of activity after 72 h
Purification: partial

Majer, P.; Collins, J.R.; Gulnik, S.V.; Erickson, J.W. Structure-based subsite specificity mapping of human cathepsin D using statine-based inhibitors (1997), Protein Sci., 6, 1458-1466.
Organisms: Homo sapiens
Inhibitors (-): pepstatin (pepstatin A); pepstatin A (Ki-values for pepstatin A, modified at Pยต3, Pยต2, P1, or P2 position, entropy plays a major stabilizing role in inhibitor binding to cathepsin D)
Localisation: lysosome

Baldwin, E.T.; Bhat, T.N.; Gulnik, S.; Hosur, M.V.; Sowder, R.C.; Cachau, R.E.; Collins, J.; Silva, A.M.; Erickson, J.W. Crystal structures of native and inhibited forms of human cathepsin D: implications for lysosomal targeting and drug design (1993), Proc. Natl. Acad. Sci. USA, 90, 6796-6800.
Organisms: Homo sapiens
Natural substrates and products: plays an important role in protein catabolism, antigen processing, degenerative diseases and breast cancer progression
Localisation: lysosome
Source tissue: liver
Post-translational modification: side-chain modification (N-linked oligosaccharide extends from Asn70 towards Lys-203)
Crystal structure: cathepsin D and a complex with pepstatin at 2.5 A resolution

Suzuki, H.; Takeda, M.; Nishimura, T. Enzymatic characterization of cathepsin D in rabbit brains with experimental neurofibrillary changes (1994), Biochem. Mol. Biol. Int., 32, 1033-1039.
Organisms: Oryctolagus cuniculus
Protein: wild type enzyme and enzyme from rabbit brains with experimental neurofibrillary changes
Substrates and products: Hemoglobin + H2O -> ?
KM: 0.0263 mM for hemoglobin (control animals); 0.0293 mM for hemoglobin (enzyme from animals with experimental neurofibrillary changes)
Source tissue: brain
pH optimum: 3.1 (bovine hemoglobin)
Thermal stability: 46 °C (heat inactivation proceeds linearly with time for the control enzyme but biphasically for the enzyme from animals with experimental neurofibrillary changes)

Metcalf, P.; Fusek, M. Two crystal structures for cathepsin D: the lysosomal targeting signal and active site (1993), EMBO J., 12, 1293-1302.
Organisms: Bos taurus, Homo sapiens
Source tissue: liver [Homo sapiens, Bos taurus]; spleen [Homo sapiens, Bos taurus]
Crystal structure: cathepsin D complexed with the 6-peptide inhibitor pepstatin A [Homo sapiens, Bos taurus]

Journet, A.; Chapel, A.; Jehan, S.; Adessi, C.; Freeze, H.; Klein, G.; Garin, J. Characterization of Dictyostelium discoideum cathepsin D. Molecular cloning, gene disruption, endo-lysosomal localization and sugar modifications (1999), J. Cell Sci., 112, 3833-3843.
Organisms: Dictyostelium discoideum
Localisation: endocytic vesicle
Post-translational modification: side-chain modification (the only glycosylation is a cluster of mannose 6-sulfate residues on N-linked oligosaccharide chains)

Bazel, S.; Alhadeff, J.A. Characterization of purified cathepsin D from malignmant human breast tissue (1999), Int. J. Oncol., 14, 315-319.
Organisms: Homo sapiens
Substrates and products: Hemoglobin + H2O -> ?
Source tissue: breast adenocarcinoma cell
Post-translational modification: side-chain modification (presence of mannose residues, but no lectin-available sialic acid, fucose, N-acetylglucosamine and galactose residues)
pH optimum: 3.4 (broad optimum around)
pH range: 3-4.3 (about 55% of maximal activity at pH 3.0 and at pH 4.3)

Canduri, F.; Ward, R.J.; de Azevedo, W.F.; Gomes, R.A.S.; Arni, R.K. Purification and partial characterization of cathepsin D from porcine (Sus scrofa) liver using affinity chromatography (1998), Biochem. Mol. Biol. Int., 45, 797-803.
Organisms: Sus scrofa
Protein: pig
Substrates and products: Hemoglobin + H2O -> ?
Localisation: lysosome
Source tissue: liver
Subunits: x * 45000, SDS-PAGE; x * 15000 + x * 30000, SDS-PAGE under reducing and denaturing conditions
Molecular weight: 15000 Da (x * 15000 + x * 30000, SDS-PAGE under reducing and denaturing conditions); 30000 Da (x * 15000 + x * 30000, SDS-PAGE under reducing and denaturing conditions); 45000 Da (x * 45000, SDS-PAGE)
pH optimum: 2.5-3 (hemoglobin)
pH range: 2-5 (pH 2.0: about 95% of maximal activity, pH 5.0: about 35% of maximal activity)

Retzek, H.; Steyrer, E.; Sanders, E.J.; Nimpf, J.; Schneider, W.J. Molecular cloning and functional characterization of chicken cathepsin D, a key enzyme for yolk formation (1992), DNA Cell Biol., 11, 661-672.
Organisms: Gallus gallus
Natural substrates and products: key enzyme for yolk formation
Substrates and products: apolipoprotein B + H2O -> ?; vitellogenin + H2O -> lipovitellin 1 + lipovitellin 2
Source tissue: egg yolk (intraoocytic); ovarian follicle

Beyer, B.M.; Dunn, B.M. Prime region subsite specificity characterization of human cathepsin D: the dominant role of position 128 (1998), Protein Sci., 7, 88-95.
Organisms: Homo sapiens
Substrates and products: study of specificity with two series of chromogenic octapeptides with systematic substitutions at position P2' and P3'. Ile128 has a dominant role on S2' subsite specificity
Inhibitors (-): pepstatin

Ollinger, K. Inhibition of cathepsin D prevents free-radical-induced apoptosis in rat cardiomyocytes (2000), Arch. Biochem. Biophys., 373, 346-351.
Organisms: Rattus norvegicus
Inhibitors (-): pepstatin A (pretreatment inhibits apoptosis in cells exposed to naphthazarin (5,8-dihydroxy-1,4-naphthoquinone))
Source tissue: heart (cardiomyocyte primary culture)
Application: medicine (pretreatment with pepstatin A inhibits apoptosis in cells exposed to naphthazarin (5,8-dihydroxy-1,4-naphthoquinone), naphthazarin releases enzyme from lysosomes to cytosol, later, enzyme reappears in granules of increased size, and activity is restored)

Partanen, S.; Storch, S.; Loeffler, H.G.; Hasilik, A.; Tyynelae, J.; Braulke, T. A replacement of the active-site aspartic acid residue 293 in mouse cathepsin D affects its intracellular stability, processing and transport in HEK-293 cells (2003), Biochem. J., 369, 55-62.
Organisms: Mus musculus
Variants: D293N (complete loss of activity, enzyme is unstable and proteolytically modified during early steps of secretory pathway resulting in loss of mass by 1 kDa, enzyme transport to the lysosome is delayed)

Pimenta, D.C.; Oliveira, A.; Juliano, M.A.; Juliano, L. Substrate specificity of human cathepsin D using internally quenched fluorescent peptides derived from reactive site loop of kallistatin (2001), Biochim. Biophys. Acta, 1544, 113-122.
Organisms: Homo sapiens
Substrates and products: 2-aminobenzoyl-AAKFFSRQ-N-(2,4-dinitrophenyl)ethylenediamine + H2O -> 2-aminobenzoyl-AAKF + FSRQ-N-(2,4-dinitrophenyl)ethylenediamine; 2-aminobenzoyl-AEKFFSRQ-N-(2,4-dinitrophenyl)ethylenediamine + H2O -> 2-aminobenzoyl-AEKF + FSRQ-N-(2,4-dinitrophenyl)ethylenediamine; 2-aminobenzoyl-AIAFFSRQ-N-(2,4-dinitrophenyl)ethylenediamine + H2O -> 2-aminobenzoyl-AIAF + FSRQ-N-(2,4-dinitrophenyl)ethylenediamine; 2-aminobenzoyl-AIEFFSRQ-N-(2,4-dinitrophenyl)ethylenediamine + H2O -> 2-aminobenzoyl-AIEF + FSRQ-N-(2,4-dinitrophenyl)ethylenediamine; 2-aminobenzoyl-AIFFFSRQ-N-(2,4-dinitrophenyl)ethylenediamine + H2O -> 2-aminobenzoyl-AIFF + FSRQ-N-(2,4-dinitrophenyl)ethylenediamine; 2-aminobenzoyl-AIIFFSRQ-N-(2,4-dinitrophenyl)ethylenediamine + H2O -> 2-aminobenzoyl-AIIF + FSRQ-N-(2,4-dinitrophenyl)ethylenediamine; 2-aminobenzoyl-AIKFFARQ-N-(2,4-dinitrophenyl)ethylenediamine + H2O -> 2-aminobenzoyl-AIKF + FARQ-N-(2,4-dinitrophenyl)ethylenediamine; 2-aminobenzoyl-AIKFFERQ-N-(2,4-dinitrophenyl)ethylenediamine + H2O -> 2-aminobenzoyl-AIKF + FERQ-N-(2,4-dinitrophenyl)ethylenediamine; 2-aminobenzoyl-AIKFFIRQ-N-(2,4-dinitrophenyl)ethylenediamine + H2O -> 2-aminobenzoyl-AIKF + FIRQ-N-(2,4-dinitrophenyl)ethylenediamine; 2-aminobenzoyl-AIKFFKRQ-N-(2,4-dinitrophenyl)ethylenediamine + H2O -> 2-aminobenzoyl-AIKF + FKRQ-N-(2,4-dinitrophenyl)ethylenediamine; 2-aminobenzoyl-AIKFFLRQ-N-(2,4-dinitrophenyl)ethylenediamine + H2O -> 2-aminobenzoyl-AIKF + FLRQ-N-(2,4-dinitrophenyl)ethylenediamine; 2-aminobenzoyl-AIKFFNRQ-N-(2,4-dinitrophenyl)ethylenediamine + H2O -> 2-aminobenzoyl-AIKF + FNRQ-N-(2,4-dinitrophenyl)ethylenediamine; 2-aminobenzoyl-AIKFFORQ-N-(2,4-dinitrophenyl)ethylenediamine + H2O -> 2-aminobenzoyl-AIKF + FORQ-N-(2,4-dinitrophenyl)ethylenediamine; 2-aminobenzoyl-AIKFFRRQ-N-(2,4-dinitrophenyl)ethylenediamine + H2O -> 2-aminobenzoyl-AIKF + FRRQ-N-(2,4-dinitrophenyl)ethylenediamine; 2-aminobenzoyl-AIKFFSAQ-N-(2,4-dinitrophenyl)ethylenediamine + H2O -> 2-aminobenzoyl-AIKF + FSAQ-N-(2,4-dinitrophenyl)ethylenediamine; 2-aminobenzoyl-AIKFFSAQTNRHILRFNRQ-N-(2,4-dinitrophenyl)ethylenediamine + H2O -> 2-aminobenzoyl-AIKF + FSAQTNRHILRFNRQ-N-(2,4-dinitrophenyl)ethylenediamine; 2-aminobenzoyl-AIKFFSAQTNRQ-N-(2,4-dinitrophenyl)ethylenediamine + H2O -> 2-aminobenzoyl-AIKF + FSAQTNRQ-N-(2,4-dinitrophenyl)ethylenediamine; 2-aminobenzoyl-AIKFFSEQ-N-(2,4-dinitrophenyl)ethylenediamine + H2O -> 2-aminobenzoyl-AIKF + FSEQ-N-(2,4-dinitrophenyl)ethylenediamine; 2-aminobenzoyl-AIKFFSIQ-N-(2,4-dinitrophenyl)ethylenediamine + H2O -> 2-aminobenzoyl-AIKF + FSIQ-N-(2,4-dinitrophenyl)ethylenediamine; 2-aminobenzoyl-AIKFFSKQ-N-(2,4-dinitrophenyl)ethylenediamine + H2O -> 2-aminobenzoyl-AIKF + FSKQ-N-(2,4-dinitrophenyl)ethylenediamine; 2-aminobenzoyl-AIKFFSLQ-N-(2,4-dinitrophenyl)ethylenediamine + H2O -> 2-aminobenzoyl-AIKF + FSLQ-N-(2,4-dinitrophenyl)ethylenediamine; 2-aminobenzoyl-AIKFFSNQ-N-(2,4-dinitrophenyl)ethylenediamine + H2O -> 2-aminobenzoyl-AIKF + FSNQ-N-(2,4-dinitrophenyl)ethylenediamine; 2-aminobenzoyl-AIKFFSOQ-N-(2,4-dinitrophenyl)ethylenediamine + H2O -> 2-aminobenzoyl-AIKF + FSOQ-N-(2,4-dinitrophenyl)ethylenediamine; 2-aminobenzoyl-AIKFFSPQ-N-(2,4-dinitrophenyl)ethylenediamine + H2O -> 2-aminobenzoyl-AIKF + FSPQ-N-(2,4-dinitrophenyl)ethylenediamine; 2-aminobenzoyl-AIKFFSRQ-N-(2,4-dinitrophenyl)ethylenediamine + H2O -> 2-aminobenzoyl-AIKF + FSRQ-N-(2,4-dinitrophenyl)ethylenediamine; 2-aminobenzoyl-AIKFFSSQ-N-(2,4-dinitrophenyl)ethylenediamine + H2O -> 2-aminobenzoyl-AIKF + FSSQ-N-(2,4-dinitrophenyl)ethylenediamine; 2-aminobenzoyl-AIKFFSTQ-N-(2,4-dinitrophenyl)ethylenediamine + H2O -> 2-aminobenzoyl-AIKF + FSTQ-N-(2,4-dinitrophenyl)ethylenediamine; 2-aminobenzoyl-AIKFFSVQ-N-(2,4-dinitrophenyl)ethylenediamine + H2O -> 2-aminobenzoyl-AIKF + FSVQ-N-(2,4-dinitrophenyl)ethylenediamine; 2-aminobenzoyl-AIKFFTRQ-N-(2,4-dinitrophenyl)ethylenediamine + H2O -> 2-aminobenzoyl-AIKF + FTRQ-N-(2,4-dinitrophenyl)ethylenediamine; 2-aminobenzoyl-AIKFFVRQ-N-(2,4-dinitrophenyl)ethylenediamine + H2O -> 2-aminobenzoyl-AIKF + FVRQ-N-(2,4-dinitrophenyl)ethylenediamine
Substrates and products: 2-aminobenzoyl-AIKFMSRQ-N-(2,4-dinitrophenyl)ethylenediamine + H2O -> 2-aminobenzoyl-AIKF + MSRQ-N-(2,4-dinitrophenyl)ethylenediamine; 2-aminobenzoyl-AIKLFSRQ-N-(2,4-dinitrophenyl)ethylenediamine + H2O -> 2-aminobenzoyl-AIKL + FSRQ-N-(2,4-dinitrophenyl)ethylenediamine; 2-aminobenzoyl-AIKLLSRQ-N-(2,4-dinitrophenyl)ethylenediamine + H2O -> 2-aminobenzoyl-AIKL + LSRQ-N-(2,4-dinitrophenyl)ethylenediamine; 2-aminobenzoyl-AIKLMSRQ-N-(2,4-dinitrophenyl)ethylenediamine + H2O -> 2-aminobenzoyl-AIKL + MSRQ-N-(2,4-dinitrophenyl)ethylenediamine; 2-aminobenzoyl-AIKMFLRQ-N-(2,4-dinitrophenyl)ethylenediamine + H2O -> 2-aminobenzoyl-AIKM + LSRQ-N-(2,4-dinitrophenyl)ethylenediamine; 2-aminobenzoyl-AIKMFSRQ-N-(2,4-dinitrophenyl)ethylenediamine + H2O -> 2-aminobenzoyl-AIKM + FSRQ-N-(2,4-dinitrophenyl)ethylenediamine; 2-aminobenzoyl-AIKMMSRQ-N-(2,4-dinitrophenyl)ethylenediamine + H2O -> 2-aminobenzoyl-AIKM + MSRQ-N-(2,4-dinitrophenyl)ethylenediamine; 2-aminobenzoyl-AIKYYSRQ-N-(2,4-dinitrophenyl)ethylenediamine + H2O -> 2-aminobenzoyl-AIKY + YSRQ-N-(2,4-dinitrophenyl)ethylenediamine; 2-aminobenzoyl-AILFFSRQ-N-(2,4-dinitrophenyl)ethylenediamine + H2O -> 2-aminobenzoyl-AILF + FSRQ-N-(2,4-dinitrophenyl)ethylenediamine; 2-aminobenzoyl-AIMFFSRQ-N-(2,4-dinitrophenyl)ethylenediamine + H2O -> 2-aminobenzoyl-AIMF + FSRQ-N-(2,4-dinitrophenyl)ethylenediamine; 2-aminobenzoyl-AINFFSRQ-N-(2,4-dinitrophenyl)ethylenediamine + H2O -> 2-aminobenzoyl-AINF + FSRQ-N-(2,4-dinitrophenyl)ethylenediamine; 2-aminobenzoyl-AIPFFSRQ-N-(2,4-dinitrophenyl)ethylenediamine + H2O -> 2-aminobenzoyl-AIPF + FSRQ-N-(2,4-dinitrophenyl)ethylenediamine; 2-aminobenzoyl-AIQFFSRQ-N-(2,4-dinitrophenyl)ethylenediamine + H2O -> 2-aminobenzoyl-AIQF + FSRQ-N-(2,4-dinitrophenyl)ethylenediamine; 2-aminobenzoyl-AISFFSRQ-N-(2,4-dinitrophenyl)ethylenediamine + H2O -> 2-aminobenzoyl-AISF + FSRQ-N-(2,4-dinitrophenyl)ethylenediamine; 2-aminobenzoyl-AITFFSRQ-N-(2,4-dinitrophenyl)ethylenediamine + H2O -> 2-aminobenzoyl-AITF + FSRQ-N-(2,4-dinitrophenyl)ethylenediamine; 2-aminobenzoyl-AIVFFSRQ-N-(2,4-dinitrophenyl)ethylenediamine + H2O -> 2-aminobenzoyl-AIVF + FSRQ-N-(2,4-dinitrophenyl)ethylenediamine; 2-aminobenzoyl-AKKFFSRQ-N-(2,4-dinitrophenyl)ethylenediamine + H2O -> 2-aminobenzoyl-AKKF + FSRQ-N-(2,4-dinitrophenyl)ethylenediamine; 2-aminobenzoyl-ALKFFSRQ-N-(2,4-dinitrophenyl)ethylenediamine + H2O -> 2-aminobenzoyl-ALKF + FSRQ-N-(2,4-dinitrophenyl)ethylenediamine; 2-aminobenzoyl-ANKFFSRQ-N-(2,4-dinitrophenyl)ethylenediamine + H2O -> 2-aminobenzoyl-ANKF + FSRQ-N-(2,4-dinitrophenyl)ethylenediamine; 2-aminobenzoyl-APKFFSRQ-N-(2,4-dinitrophenyl)ethylenediamine + H2O -> 2-aminobenzoyl-APKF + FSRQ-N-(2,4-dinitrophenyl)ethylenediamine; 2-aminobenzoyl-AQKFFSRQ-N-(2,4-dinitrophenyl)ethylenediamine + H2O -> 2-aminobenzoyl-AQKF + FSRQ-N-(2,4-dinitrophenyl)ethylenediamine; 2-aminobenzoyl-ASKFFSRQ-N-(2,4-dinitrophenyl)ethylenediamine + H2O -> 2-aminobenzoyl-ASKF + FSRQ-N-(2,4-dinitrophenyl)ethylenediamine; 2-aminobenzoyl-ATKFFSRQ-N-(2,4-dinitrophenyl)ethylenediamine + H2O -> 2-aminobenzoyl-ATKF + FSRQ-N-(2,4-dinitrophenyl)ethylenediamine; 2-aminobenzoyl-AVKFFSRQ-N-(2,4-dinitrophenyl)ethylenediamine + H2O -> 2-aminobenzoyl-AVKF + FSRQ-N-(2,4-dinitrophenyl)ethylenediamine
Inhibitors (-): 2-aminobenzoyl-AFKFFSRQ-N-(2,4-dinitrophenyl)ethylenediamine; 2-aminobenzoyl-AIHFFSRQ-N-(2,4-dinitrophenyl)ethylenediamine; 2-aminobenzoyl-AIKFFHRQ-N-(2,4-dinitrophenyl)ethylenediamine; 2-aminobenzoyl-AIKFFPRQ-N-(2,4-dinitrophenyl)ethylenediamine; 2-aminobenzoyl-AIKFFSFQ-N-(2,4-dinitrophenyl)ethylenediamine; 2-aminobenzoyl-AIKIISRQ-N-(2,4-dinitrophenyl)ethylenediamine; 2-aminobenzoyl-AIKQQSRQ-N-(2,4-dinitrophenyl)ethylenediamine; 2-aminobenzoyl-AIKVVSRQ-N-(2,4-dinitrophenyl)ethylenediamine
Ki: 0.000054 mM for 2-aminobenzoyl-AIKFFHRQ-N-(2,4-dinitrophenyl)ethylenediamine (pH 4.0, 37°C); 0.000058 mM for 2-aminobenzoyl-AIKQQSRQ-N-(2,4-dinitrophenyl)ethylenediamine (pH 4.0, 37°C); 0.000068 mM for 2-aminobenzoyl-AIKFFPRQ-N-(2,4-dinitrophenyl)ethylenediamine (pH 4.0, 37°C); 0.000093 mM for 2-aminobenzoyl-AIKFFSFQ-N-(2,4-dinitrophenyl)ethylenediamine (pH 4.0, 37°C); 0.00015 mM for 2-aminobenzoyl-AIHFFSRQ-N-(2,4-dinitrophenyl)ethylenediamine (pH 4.0, 37°C); 0.00019 mM for 2-aminobenzoyl-AIKIISRQ-N-(2,4-dinitrophenyl)ethylenediamine (pH 4.0, 37°C); 0.00036 mM for 2-aminobenzoyl-AIKVVSRQ-N-(2,4-dinitrophenyl)ethylenediamine (pH 4.0, 37°C); 0.00038 mM for 2-aminobenzoyl-AFKFFSRQ-N-(2,4-dinitrophenyl)ethylenediamine (pH 4.0, 37°C)
KM: 0.00005 mM for 2-aminobenzoyl-AIIFFSRQ-N-(2,4-dinitrophenyl)ethylenediamine (pH 4.0, 37°C); 0.00007 mM for 2-aminobenzoyl-AIKFFVRQ-N-(2,4-dinitrophenyl)ethylenediamine (pH 4.0, 37°C); 0.00007 mM for 2-aminobenzoyl-AIKFFSIQ-N-(2,4-dinitrophenyl)ethylenediamine (pH 4.0, 37°C); 0.00007 mM for 2-aminobenzoyl-AIFFFSRQ-N-(2,4-dinitrophenyl)ethylenediamine (pH 4.0, 37°C); 0.00009 mM for 2-aminobenzoyl-AIKFFNRQ-N-(2,4-dinitrophenyl)ethylenediamine (pH 4.0, 37°C); 0.00009 mM for 2-aminobenzoyl-AIKFFORQ-N-(2,4-dinitrophenyl)ethylenediamine (pH 4.0, 37°C); 0.00009 mM for 2-aminobenzoyl-AIKYYSRQ-N-(2,4-dinitrophenyl)ethylenediamine (pH 4.0, 37°C); 0.0001 mM for 2-aminobenzoyl-AIKFFLRQ-N-(2,4-dinitrophenyl)ethylenediamine (pH 4.0, 37°C); 0.0001 mM for 2-aminobenzoyl-AIKFFSVQ-N-(2,4-dinitrophenyl)ethylenediamine (pH 4.0, 37°C); 0.00011 mM for 2-aminobenzoyl-AIKFFSLQ-N-(2,4-dinitrophenyl)ethylenediamine (pH 4.0, 37°C); 0.00016 mM for 2-aminobenzoyl-AIKMFLRQ-N-(2,4-dinitrophenyl)ethylenediamine (pH 4.0, 37°C); 0.00016 mM for 2-aminobenzoyl-AKKFFSRQ-N-(2,4-dinitrophenyl)ethylenediamine (pH 4.0, 37°C); 0.00017 mM for 2-aminobenzoyl-AIKLMSRQ-N-(2,4-dinitrophenyl)ethylenediamine (pH 4.0, 37°C); 0.00017 mM for 2-aminobenzoyl-AIVFFSRQ-N-(2,4-dinitrophenyl)ethylenediamine (pH 4.0, 37°C); 0.00017 mM for 2-aminobenzoyl-AIEFFSRQ-N-(2,4-dinitrophenyl)ethylenediamine (pH 4.0, 37°C); 0.00019 mM for 2-aminobenzoyl-AILFFSRQ-N-(2,4-dinitrophenyl)ethylenediamine (pH 4.0, 37°C); 0.00021 mM for 2-aminobenzoyl-AIKFFSSQ-N-(2,4-dinitrophenyl)ethylenediamine (pH 4.0, 37°C); 0.00021 mM for 2-aminobenzoyl-AIKFFIRQ-N-(2,4-dinitrophenyl)ethylenediamine (pH 4.0, 37°C); 0.00023 mM for 2-aminobenzoyl-AIKFFTRQ-N-(2,4-dinitrophenyl)ethylenediamine (pH 4.0, 37°C); 0.00027 mM for 2-aminobenzoyl-AIAFFSRQ-N-(2,4-dinitrophenyl)ethylenediamine (pH 4.0, 37°C); 0.00028 mM for 2-aminobenzoyl-AIKLLSRQ-N-(2,4-dinitrophenyl)ethylenediamine (pH 4.0, 37°C); 0.00028 mM for 2-aminobenzoyl-AIKFFARQ-N-(2,4-dinitrophenyl)ethylenediamine (pH 4.0, 37°C); 0.0003 mM for 2-aminobenzoyl-AIKFFKRQ-N-(2,4-dinitrophenyl)ethylenediamine (pH 4.0, 37°C); 0.00031 mM for 2-aminobenzoyl-AEKFFSRQ-N-(2,4-dinitrophenyl)ethylenediamine (pH 4.0, 37°C); 0.00031 mM for 2-aminobenzoyl-AIKFMSRQ-N-(2,4-dinitrophenyl)ethylenediamine (pH 4.0, 37°C); 0.00032 mM for 2-aminobenzoyl-AISFFSRQ-N-(2,4-dinitrophenyl)ethylenediamine (pH 4.0, 37°C); 0.00034 mM for 2-aminobenzoyl-AIKFFERQ-N-(2,4-dinitrophenyl)ethylenediamine (pH 4.0, 37°C); 0.00034 mM for 2-aminobenzoyl-AIKFFRRQ-N-(2,4-dinitrophenyl)ethylenediamine (pH 4.0, 37°C); 0.00037 mM for 2-aminobenzoyl-AIMFFSRQ-N-(2,4-dinitrophenyl)ethylenediamine (pH 4.0, 37°C); 0.00039 mM for 2-aminobenzoyl-AVKFFSRQ-N-(2,4-dinitrophenyl)ethylenediamine (pH 4.0, 37°C); 0.00041 mM for 2-aminobenzoyl-AIKLFSRQ-N-(2,4-dinitrophenyl)ethylenediamine (pH 4.0, 37°C); 0.00043 mM for 2-aminobenzoyl-AIQFFSRQ-N-(2,4-dinitrophenyl)ethylenediamine (pH 4.0, 37°C); 0.00043 mM for 2-aminobenzoyl-AIKFFSTQ-N-(2,4-dinitrophenyl)ethylenediamine (pH 4.0, 37°C); 0.00045 mM for 2-aminobenzoyl-AAKFFSRQ-N-(2,4-dinitrophenyl)ethylenediamine (pH 4.0, 37°C); 0.00046 mM for 2-aminobenzoyl-AIKFFSAQ-N-(2,4-dinitrophenyl)ethylenediamine (pH 4.0, 37°C); 0.0005 mM for 2-aminobenzoyl-AIKFFSNQ-N-(2,4-dinitrophenyl)ethylenediamine (pH 4.0, 37°C); 0.00052 mM for 2-aminobenzoyl-APKFFSRQ-N-(2,4-dinitrophenyl)ethylenediamine (pH 4.0, 37°C); 0.00054 mM for 2-aminobenzoyl-ALKFFSRQ-N-(2,4-dinitrophenyl)ethylenediamine (pH 4.0, 37°C); 0.00055 mM for 2-aminobenzoyl-AIKFFSKQ-N-(2,4-dinitrophenyl)ethylenediamine (pH 4.0, 37°C); 0.00057 mM for 2-aminobenzoyl-AIKFFSPQ-N-(2,4-dinitrophenyl)ethylenediamine (pH 4.0, 37°C); 0.00066 mM for 2-aminobenzoyl-AIKFFSOQ-N-(2,4-dinitrophenyl)ethylenediamine (pH 4.0, 37°C); 0.00066 mM for 2-aminobenzoyl-AIKFFSEQ-N-(2,4-dinitrophenyl)ethylenediamine (pH 4.0, 37°C); 0.0007 mM for 2-aminobenzoyl-ATKFFSRQ-N-(2,4-dinitrophenyl)ethylenediamine (pH 4.0, 37°C); 0.00076 mM for 2-aminobenzoyl-AIKMMSRQ-N-(2,4-dinitrophenyl)ethylenediamine (pH 4.0, 37°C)
KM: 0.00076 mM for 2-aminobenzoyl-ANKFFSRQ-N-(2,4-dinitrophenyl)ethylenediamine (pH 4.0, 37°C); 0.0008 mM for 2-aminobenzoyl-AIKFFSAQTNRHILRFNRQ-N-(2,4-dinitrophenyl)ethylenediamine (pH 4.0, 37°C); 0.0008 mM for 2-aminobenzoyl-AIKFFSAQTNRQ-N-(2,4-dinitrophenyl)ethylenediamine (pH 4.0, 37°C); 0.00081 mM for 2-aminobenzoyl-AINFFSRQ-N-(2,4-dinitrophenyl)ethylenediamine (pH 4.0, 37°C); 0.00082 mM for 2-aminobenzoyl-AQKFFSRQ-N-(2,4-dinitrophenyl)ethylenediamine (pH 4.0, 37°C); 0.00085 mM for 2-aminobenzoyl-AIPFFSRQ-N-(2,4-dinitrophenyl)ethylenediamine (pH 4.0, 37°C); 0.00086 mM for 2-aminobenzoyl-AITFFSRQ-N-(2,4-dinitrophenyl)ethylenediamine (pH 4.0, 37°C); 0.00096 mM for 2-aminobenzoyl-ASKFFSRQ-N-(2,4-dinitrophenyl)ethylenediamine (pH 4.0, 37°C); 0.001 mM for 2-aminobenzoyl-AIKMFSRQ-N-(2,4-dinitrophenyl)ethylenediamine (pH 4.0, 37°C); 0.0012 mM for 2-aminobenzoyl-AIKFFSRQ-N-(2,4-dinitrophenyl)ethylenediamine (pH 4.0, 37°C)
kcat: for 2-aminobenzoyl-AIKFFSAQ-N-(2,4-dinitrophenyl)ethylenediamine (pH 4.0, 37°C); for 2-aminobenzoyl-AITFFSRQ-N-(2,4-dinitrophenyl)ethylenediamine (pH 4.0, 37°C); for 2-aminobenzoyl-AEKFFSRQ-N-(2,4-dinitrophenyl)ethylenediamine (pH 4.0, 37°C); 0.03-0.55 s-1 for 2-aminobenzoyl-AIKLFSRQ-N-(2,4-dinitrophenyl)ethylenediamine (pH 4.0, 37°C); 0.03-0.55 s-1 for 2-aminobenzoyl-AIEFFSRQ-N-(2,4-dinitrophenyl)ethylenediamine (pH 4.0, 37°C); 0.04-1.97 s-1 for 2-aminobenzoyl-AISFFSRQ-N-(2,4-dinitrophenyl)ethylenediamine (pH 4.0, 37°C); 0.04-1.97 s-1 for 2-aminobenzoyl-AVKFFSRQ-N-(2,4-dinitrophenyl)ethylenediamine (pH 4.0, 37°C); 0.081 s-1 for 2-aminobenzoyl-AIPFFSRQ-N-(2,4-dinitrophenyl)ethylenediamine (pH 4.0, 37°C); 0.41 s-1 for 2-aminobenzoyl-AIQFFSRQ-N-(2,4-dinitrophenyl)ethylenediamine (pH 4.0, 37°C); 0.47 s-1 for 2-aminobenzoyl-AIIFFSRQ-N-(2,4-dinitrophenyl)ethylenediamine (pH 4.0, 37°C); 0.52 s-1 for 2-aminobenzoyl-AIKMFSRQ-N-(2,4-dinitrophenyl)ethylenediamine (pH 4.0, 37°C); 0.65 s-1 for 2-aminobenzoyl-ASKFFSRQ-N-(2,4-dinitrophenyl)ethylenediamine (pH 4.0, 37°C); 0.65 s-1 for 2-aminobenzoyl-AIKFFIRQ-N-(2,4-dinitrophenyl)ethylenediamine (pH 4.0, 37°C); 0.65 s-1 for 2-aminobenzoyl-AIKFFKRQ-N-(2,4-dinitrophenyl)ethylenediamine (pH 4.0, 37°C); 0.84 s-1 for 2-aminobenzoyl-AIVFFSRQ-N-(2,4-dinitrophenyl)ethylenediamine (pH 4.0, 37°C); 0.97 s-1 for 2-aminobenzoyl-ALKFFSRQ-N-(2,4-dinitrophenyl)ethylenediamine (pH 4.0, 37°C); 0.98 s-1 for 2-aminobenzoyl-AIKLLSRQ-N-(2,4-dinitrophenyl)ethylenediamine (pH 4.0, 37°C); 0.98 s-1 for 2-aminobenzoyl-AIKFFNRQ-N-(2,4-dinitrophenyl)ethylenediamine (pH 4.0, 37°C); 0.98 s-1 for 2-aminobenzoyl-AIKFFSSQ-N-(2,4-dinitrophenyl)ethylenediamine (pH 4.0, 37°C); 0.99 s-1 for 2-aminobenzoyl-AIKFFSAQTNRQ-N-(2,4-dinitrophenyl)ethylenediamine (pH 4.0, 37°C); 1.3 s-1 for 2-aminobenzoyl-AIKMMSRQ-N-(2,4-dinitrophenyl)ethylenediamine (pH 4.0, 37°C); 1.3 s-1 for 2-aminobenzoyl-AIKMFLRQ-N-(2,4-dinitrophenyl)ethylenediamine (pH 4.0, 37°C); 1.3 s-1 for 2-aminobenzoyl-AIKFMSRQ-N-(2,4-dinitrophenyl)ethylenediamine (pH 4.0, 37°C); 1.3 s-1 for 2-aminobenzoyl-AKKFFSRQ-N-(2,4-dinitrophenyl)ethylenediamine (pH 4.0, 37°C); 1.3 s-1 for 2-aminobenzoyl-AIKFFORQ-N-(2,4-dinitrophenyl)ethylenediamine (pH 4.0, 37°C); 1.3 s-1 for 2-aminobenzoyl-AIKFFSKQ-N-(2,4-dinitrophenyl)ethylenediamine (pH 4.0, 37°C); 1.3 s-1 for 2-aminobenzoyl-AIKFFSPQ-N-(2,4-dinitrophenyl)ethylenediamine (pH 4.0, 37°C); 1.63 s-1 for 2-aminobenzoyl-AIKFFLRQ-N-(2,4-dinitrophenyl)ethylenediamine (pH 4.0, 37°C); 1.63 s-1 for 2-aminobenzoyl-AIKFFVRQ-N-(2,4-dinitrophenyl)ethylenediamine (pH 4.0, 37°C); 1.63 s-1 for 2-aminobenzoyl-AIKFFTRQ-N-(2,4-dinitrophenyl)ethylenediamine (pH 4.0, 37°C); 1.63 s-1 for 2-aminobenzoyl-AIKFFSIQ-N-(2,4-dinitrophenyl)ethylenediamine (pH 4.0, 37°C); 1.95 s-1 for 2-aminobenzoyl-AIKFFRRQ-N-(2,4-dinitrophenyl)ethylenediamine (pH 4.0, 37°C); 2.28 s-1 for 2-aminobenzoyl-AIKLMSRQ-N-(2,4-dinitrophenyl)ethylenediamine (pH 4.0, 37°C); 2.28 s-1 for 2-aminobenzoyl-AQKFFSRQ-N-(2,4-dinitrophenyl)ethylenediamine (pH 4.0, 37°C); 2.28 s-1 for 2-aminobenzoyl-AIKFFERQ-N-(2,4-dinitrophenyl)ethylenediamine (pH 4.0, 37°C); 2.28 s-1 for 2-aminobenzoyl-AIKFFSVQ-N-(2,4-dinitrophenyl)ethylenediamine (pH 4.0, 37°C); 2.44 s-1 for 2-aminobenzoyl-AIKFFSAQTNRHILRFNRQ-N-(2,4-dinitrophenyl)ethylenediamine (pH 4.0, 37°C); 2.47 s-1 for 2-aminobenzoyl-AIMFFSRQ-N-(2,4-dinitrophenyl)ethylenediamine (pH 4.0, 37°C); 2.6 s-1 for 2-aminobenzoyl-AAKFFSRQ-N-(2,4-dinitrophenyl)ethylenediamine (pH 4.0, 37°C); 2.6 s-1 for 2-aminobenzoyl-AIKFFSLQ-N-(2,4-dinitrophenyl)ethylenediamine (pH 4.0, 37°C); 2.6 s-1 for 2-aminobenzoyl-AIKFFSTQ-N-(2,4-dinitrophenyl)ethylenediamine (pH 4.0, 37°C); 2.6 s-1 for 2-aminobenzoyl-AIKYYSRQ-N-(2,4-dinitrophenyl)ethylenediamine (pH 4.0, 37°C); 2.93 s-1 for 2-aminobenzoyl-APKFFSRQ-N-(2,4-dinitrophenyl)ethylenediamine (pH 4.0, 37°C); 2.94 s-1 for 2-aminobenzoyl-AIKFFSAQTNRHILRFNRQ-N-(2,4-dinitrophenyl)ethylenediamine (pH 4.0, 37°C); 2.94 s-1 for 2-aminobenzoyl-AIKLMSRQ-N-(2,4-dinitrophenyl)ethylenediamine (pH 4.0, 37°C)
kcat: 2.94 s-1 for 2-aminobenzoyl-AIMFFSRQ-N-(2,4-dinitrophenyl)ethylenediamine (pH 4.0, 37°C); 2.94 s-1 for 2-aminobenzoyl-AQKFFSRQ-N-(2,4-dinitrophenyl)ethylenediamine (pH 4.0, 37°C); 2.94 s-1 for 2-aminobenzoyl-AIKFFLRQ-N-(2,4-dinitrophenyl)ethylenediamine (pH 4.0, 37°C); 2.94 s-1 for 2-aminobenzoyl-AIKFFVRQ-N-(2,4-dinitrophenyl)ethylenediamine (pH 4.0, 37°C); 2.94 s-1 for 2-aminobenzoyl-AIKFFTRQ-N-(2,4-dinitrophenyl)ethylenediamine (pH 4.0, 37°C); 2.94 s-1 for 2-aminobenzoyl-AIKFFERQ-N-(2,4-dinitrophenyl)ethylenediamine (pH 4.0, 37°C); 2.94 s-1 for 2-aminobenzoyl-AIKFFSIQ-N-(2,4-dinitrophenyl)ethylenediamine (pH 4.0, 37°C); 2.94 s-1 for 2-aminobenzoyl-AIKFFSVQ-N-(2,4-dinitrophenyl)ethylenediamine (pH 4.0, 37°C); 3-6 s-1 for 2-aminobenzoyl-APKFFSRQ-N-(2,4-dinitrophenyl)ethylenediamine (pH 4.0, 37°C); 3.13 s-1 for 2-aminobenzoyl-ATKFFSRQ-N-(2,4-dinitrophenyl)ethylenediamine (pH 4.0, 37°C); 3.13 s-1 for 2-aminobenzoyl-AIKFFSEQ-N-(2,4-dinitrophenyl)ethylenediamine (pH 4.0, 37°C); 3.25 s-1 for 2-aminobenzoyl-AIKFFSNQ-N-(2,4-dinitrophenyl)ethylenediamine (pH 4.0, 37°C); 3.3 s-1 for 2-aminobenzoyl-AIKFFSRQ-N-(2,4-dinitrophenyl)ethylenediamine (pH 4.0, 37°C); 3.3 s-1 for 2-aminobenzoyl-AIKFFSOQ-N-(2,4-dinitrophenyl)ethylenediamine (pH 4.0, 37°C); 3.58 s-1 for 2-aminobenzoyl-ATKFFSRQ-N-(2,4-dinitrophenyl)ethylenediamine (pH 4.0, 37°C); 3.58 s-1 for 2-aminobenzoyl-AIKFFSEQ-N-(2,4-dinitrophenyl)ethylenediamine (pH 4.0, 37°C); 3.9 s-1 for 2-aminobenzoyl-AIKFFARQ-N-(2,4-dinitrophenyl)ethylenediamine (pH 4.0, 37°C); 4.88 s-1 for 2-aminobenzoyl-AIKFFSRQ-N-(2,4-dinitrophenyl)ethylenediamine (pH 4.0, 37°C); 4.88 s-1 for 2-aminobenzoyl-AIKFFSOQ-N-(2,4-dinitrophenyl)ethylenediamine (pH 4.0, 37°C); 5.53 s-1 for 2-aminobenzoyl-AITFFSRQ-N-(2,4-dinitrophenyl)ethylenediamine (pH 4.0, 37°C); 5.85 s-1 for 2-aminobenzoyl-ANKFFSRQ-N-(2,4-dinitrophenyl)ethylenediamine (pH 4.0, 37°C); 6.08 s-1 for 2-aminobenzoyl-AIKLLSRQ-N-(2,4-dinitrophenyl)ethylenediamine (pH 4.0, 37°C); 6.08 s-1 for 2-aminobenzoyl-AIVFFSRQ-N-(2,4-dinitrophenyl)ethylenediamine (pH 4.0, 37°C); 6.08 s-1 for 2-aminobenzoyl-AIKFFNRQ-N-(2,4-dinitrophenyl)ethylenediamine (pH 4.0, 37°C); 6.08 s-1 for 2-aminobenzoyl-AIKFFSSQ-N-(2,4-dinitrophenyl)ethylenediamine (pH 4.0, 37°C); 6.18 s-1 for 2-aminobenzoyl-AIKFFSAQ-N-(2,4-dinitrophenyl)ethylenediamine (pH 4.0, 37°C); 6.18 s-1 for 2-aminobenzoyl-AEKFFSRQ-N-(2,4-dinitrophenyl)ethylenediamine (pH 4.0, 37°C); 6.34 s-1 for 2-aminobenzoyl-AIKFFSAQ-N-(2,4-dinitrophenyl)ethylenediamine (pH 4.0, 37°C); 7.15 s-1 for 2-aminobenzoyl-AIKLFSRQ-N-(2,4-dinitrophenyl)ethylenediamine (pH 4.0, 37°C); 7.48 s-1 for 2-aminobenzoyl-AIEFFSRQ-N-(2,4-dinitrophenyl)ethylenediamine (pH 4.0, 37°C); 7.8 s-1 for 2-aminobenzoyl-AILFFSRQ-N-(2,4-dinitrophenyl)ethylenediamine (pH 4.0, 37°C); 8.45 s-1 for 2-aminobenzoyl-AINFFSRQ-N-(2,4-dinitrophenyl)ethylenediamine (pH 4.0, 37°C); 8.78 s-1 for 2-aminobenzoyl-AISFFSRQ-N-(2,4-dinitrophenyl)ethylenediamine (pH 4.0, 37°C); 8.78 s-1 for 2-aminobenzoyl-AVKFFSRQ-N-(2,4-dinitrophenyl)ethylenediamine (pH 4.0, 37°C); 16.3 s-1 for 2-aminobenzoyl-AIAFFSRQ-N-(2,4-dinitrophenyl)ethylenediamine (pH 4.0, 37°C)

Johansson, A.C.; Steen, H.; Ollinger, K.; Roberg, K. Cathepsin D mediates cytochrome c release and caspase activation in human fibroblast apoptosis induced by staurosporine (2003), Cell Death Differ., 10, 1253-1259.
Organisms: Homo sapiens
Inhibitors (-): pepstatin A (prevents release of enzyme and cytochrome c to cytosol upon treatment with staurosporine)
Localisation: cytosol (after treatment with 100 nM staurosporine for 1 h partial release of enzyme and cytochrome c to cytosol, pretreatment with pepstatin prevents and delays cell death)
Source tissue: fibroblast (foreskin fibroblast)
Application: medicine (enzyme is a key mediator in staurosporine-induced apoptosis)